# ESRRG (estrogen related receptor gamma)

Organism: Homo sapiens
Source: CollecTRI2
Regulator class: DNA-binding transcription factor
Content: signed links from curated resources and from text mining of abstracts (ExTRI2); counts in brackets are statements of an increase or a decrease

Activated targets (60):
- ABCB1 (ATP binding cassette subfamily B member 1): ExTRI2; PMID 37554268
- ACADM (acyl-CoA dehydrogenase medium chain): ExTRI2; PMID 12181319
- AGER (advanced glycosylation end-product specific receptor): ExTRI2 (3 up, 0 down); PMID 24252278
- AKT1 (AKT serine/threonine kinase 1): ExTRI2; PMID 25068805
- ATF6 (activating transcription factor 6): ExTRI2, NTNU Curated; PMID 23716639
- BCL2 (BCL2 apoptosis regulator): ExTRI2; PMID 24687322
- BDNF (brain derived neurotrophic factor): ExTRI2 (2 up, 0 down); PMID 33434621
- BMP2 (bone morphogenetic protein 2): ExTRI2; PMID 26404484
- BMP6 (bone morphogenetic protein 6): ExTRI2 (5 up, 0 down); PMID 32998264
- CDKN1A (cyclin dependent kinase inhibitor 1A): ExTRI2, NTNU Curated (3 up, 2 down); PMID 23977052, 17510420, 26940882
- CDKN1B (cyclin dependent kinase inhibitor 1B): ExTRI2; PMID 23977052, 17510420
- CREB3L3 (cAMP responsive element binding protein 3 like 3): ExTRI2 (4 up, 0 down); PMID 24466039, 25946044
- CRP (C-reactive protein): ExTRI2 (3 up, 0 down); PMID 24466039, 25946044
- CYP17A1 (cytochrome P450 family 17 subfamily A member 1): ExTRI2 (2 up, 0 down); PMID 28479375
- CYP19A1 (cytochrome P450 family 19 subfamily A member 1): ExTRI2, NTNU Curated (3 up, 0 down); PMID 21757507, 6552650, 31069202
- ESRRA (estrogen related receptor alpha): ExTRI2, GEREDB, NTNU Curated (5 up, 0 down); PMID 17157980, 15821111, 18673300
- FGB (fibrinogen beta chain): ExTRI2 (6 up, 1 down); PMID 28750085, 30019168
- FGF21 (fibroblast growth factor 21): ExTRI2; PMID 27455076
- FGF23 (fibroblast growth factor 23): ExTRI2 (4 up, 0 down); PMID 37301529, 37396546
- FGG (fibrinogen gamma chain): ExTRI2; PMID 28750085, 30019168
- FLT1 (fms related receptor tyrosine kinase 1): ExTRI2; PMID 24725083
- G6PC1 (glucose-6-phosphatase catalytic subunit 1): ExTRI2; PMID 22549789
- GATA4 (GATA binding protein 4): ExTRI2 (2 up, 0 down); PMID 24083978
- GP2 (glycoprotein 2): ExTRI2 (2 up, 0 down); PMID 34058415
- HSD11B1 (hydroxysteroid 11-beta dehydrogenase 1): ExTRI2; PMID 19631715
- HSD17B1 (hydroxysteroid 17-beta dehydrogenase 1): ExTRI2; PMID 29941172, 35220427
- ITGB4 (integrin subunit beta 4): ExTRI2; PMID 36065302
- KCNE1 (potassium voltage-gated channel subfamily E regulatory subunit 1): ExTRI2; PMID 23584901
- KCNJ1 (potassium inwardly rectifying channel subfamily J member 1): ExTRI2 (2 up, 0 down); PMID 29061011
- KLK1 (kallikrein 1): ExTRI2 (2 up, 0 down); PMID 23584901, 24725083
- LOX (lysyl oxidase): ExTRI2 (4 up, 0 down); PMID 36948345
- LPIN1 (lipin 1): ExTRI2 (2 up, 0 down); PMID 21911493
- MAOB (monoamine oxidase B): ExTRI2 (2 up, 0 down); PMID 16484337, 25789479
- MIR127 (microRNA 127): ExTRI2, GEREDB (3 up, 0 down); PMID 19946636, 18776219
- MIR208B (microRNA 208b): ExTRI2; PMID 23676496
- MIR433 (microRNA 433): ExTRI2, GEREDB (3 up, 0 down); PMID 19946636, 18776219
- MIR499A (microRNA 499a): ExTRI2; PMID 23676496
- MMP13 (matrix metallopeptidase 13): ExTRI2 (2 up, 0 down); PMID 29247173, 29366446
- MMP2 (matrix metallopeptidase 2): ExTRI2; PMID 27038254
- MMP3 (matrix metallopeptidase 3): ExTRI2 (2 up, 0 down); PMID 29247173, 29366446, 25789479
- MMP9 (matrix metallopeptidase 9): ExTRI2 (3 up, 0 down); PMID 31780931, 27038254
- NR0B2 (nuclear receptor subfamily 0 group B member 2): ExTRI2, GEREDB (3 up, 0 down); PMID 11705994, 14627819
- NR3C1 (nuclear receptor subfamily 3 group C member 1): ExTRI2; PMID 19631715
- NTRK2 (neurotrophic receptor tyrosine kinase 2): ExTRI2; PMID 33434621
- PCK1 (phosphoenolpyruvate carboxykinase 1): ExTRI2; PMID 22549789
- PDK4 (pyruvate dehydrogenase kinase 4): ExTRI2, GEREDB, NTNU Curated (12 up, 0 down); PMID 17079227, 19690166, 23050013, 22431524
- PLK2 (polo like kinase 2): ExTRI2, NTNU Curated (8 up, 0 down); PMID 17706602, 31239030, 25727910
- PPARGC1A (PPARG coactivator 1 alpha): ExTRI2, NTNU Curated (2 up, 0 down); PMID 16213225, 31738957
- S100A4 (S100 calcium binding protein A4): ExTRI2 (3 up, 0 down); PMID 29901152
- SLC6A3 (solute carrier family 6 member 3): ExTRI2 (5 up, 0 down); PMID 25807177, 32173553
- SLC7A1 (solute carrier family 7 member 1): ExTRI2; PMID 19822186
- SOX8 (SRY-box transcription factor 8): ExTRI2 (2 up, 0 down); PMID 34058415
- SREBF1 (sterol regulatory element binding transcription factor 1): ExTRI2 (3 up, 0 down); PMID 31479733
- TFF1 (trefoil factor 1): ExTRI2; PMID 34058470
- TFR2 (transferrin receptor 2): ExTRI2 (3 up, 0 down); PMID 34199599
- TH (tyrosine hydroxylase): ExTRI2 (3 up, 0 down); PMID 25807177
- UCP1 (uncoupling protein 1): ExTRI2 (5 up, 0 down); PMID 23404793
- VDAC1 (voltage dependent anion channel 1): ExTRI2 (3 up, 0 down); PMID 37155882
- VEGFA (vascular endothelial growth factor A): ExTRI2 (6 up, 2 down); PMID 31780931, 25796334, 37859604, 24725083, 32923947, 22415017
- YY1 (YY1 transcription factor): ExTRI2, NTNU Curated (3 up, 0 down); PMID 19721712

Repressed targets (24):
- DAGLB (diacylglycerol lipase beta): ExTRI2 (3 up, 1 down); PMID 31912162
- DAGLA (diacylglycerol lipase alpha): ExTRI2 (3 up, 1 down); PMID 31912162
- CYP2E1 (cytochrome P450 family 2 subfamily E member 1): ExTRI2 (3 up, 2 down); PMID 23023167, 26464440
- TCF21 (transcription factor 21): ExTRI2; PMID 32212902
- TRIM63 (tripartite motif containing 63): ExTRI2; PMID 23038752
- NR4A1 (nuclear receptor subfamily 4 group A member 1): ExTRI2; PMID 28479375
- RUNX2 (RUNX family transcription factor 2): ExTRI2; PMID 19324883
- STAR (steroidogenic acute regulatory protein): ExTRI2 (0 up, 2 down); PMID 28479375
- DCTN6 (dynactin subunit 6): ExTRI2 (2 up, 2 down); PMID 17510420, 23977052, 26940882
- WDR5 (WD repeat domain 5): GEREDB; PMID 19324883
- FOS (Fos proto-oncogene, AP-1 transcription factor subunit): ExTRI2; PMID 30076703
- PKM (pyruvate kinase M1/2): ExTRI2 (0 up, 2 down); PMID 37679788
- FBXO32 (F-box protein 32): ExTRI2; PMID 23038752
- POSTN (periostin): ExTRI2; PMID 32212902
- FOXM1 (forkhead box M1): ExTRI2 (0 up, 2 down); PMID 32529327
- IBSP (integrin binding sialoprotein): GEREDB, NTNU Curated (0 up, 2 down); PMID 19324883
- NR0B1 (nuclear receptor subfamily 0 group B member 1): ExTRI2, TRRUST (2 up, 1 down); PMID 16314306, 30566650, 30395317
- CREBZF (CREB/ATF bZIP transcription factor): ExTRI2; PMID 19690166
- BGLAP (bone gamma-carboxyglutamate protein): ExTRI2, GEREDB, NTNU Curated (0 up, 4 down); PMID 19324883
- SLC5A5 (solute carrier family 5 member 5): ExTRI2 (0 up, 2 down); PMID 36766812, 26338896, 31010838
- SOX6 (SRY-box transcription factor 6): ExTRI2; PMID 27199002
- CDH1 (cadherin 1): ExTRI2 (2 up, 1 down); PMID 29901152, 21339306
- DNMT1 (DNA methyltransferase 1): ExTRI2, NTNU Curated (4 up, 1 down); PMID 21459093
- HIF1A (hypoxia inducible factor 1 subunit alpha): ExTRI2; PMID 37859604

Targets with no sign in the literature, given a positive sign by the database's default rules (20):
- BCL7C (BAF chromatin remodeling complex subunit BCL7C): ExTRI2; PMID 31478280
- CCND1 (cyclin D1): ExTRI2; PMID 29765046, 25736597
- DAP (death associated protein): ExTRI2; PMID 31478280
- DR1 (down-regulator of transcription 1): ExTRI2; PMID 36944284
- ESRRB (estrogen related receptor beta): ExTRI2; PMID 16314306, 30566650, 30395317
- HAMP (hepcidin antimicrobial peptide): ExTRI2; PMID 24832443
- HSD11B2 (hydroxysteroid 11-beta dehydrogenase 2): ExTRI2; PMID 35594451
- KCNE2 (potassium voltage-gated channel subfamily E regulatory subunit 2): ExTRI2; PMID 19965931
- MIR206 (microRNA 206): NTNU Curated; PMID 19721712
- MLIP (muscular LMNA interacting protein): ExTRI2; PMID 23977052
- MPV17 (mitochondrial inner membrane protein MPV17): ExTRI2; PMID 31478280
- MYC (MYC proto-oncogene, bHLH transcription factor): ExTRI2; PMID 25736597
- NDUFA6 (NADH:ubiquinone oxidoreductase subunit A6): ExTRI2; PMID 31478280
- PLA2G12B (phospholipase A2 group XIIB): ExTRI2; PMID 30922124, 36944284
- PLAC1 (placenta associated 1): ExTRI2; PMID 35220427
- TFAM (transcription factor A, mitochondrial): ExTRI2; PMID 32851675
- TFPT (TCF3 fusion partner): ExTRI2; PMID 31478280
- THOC6 (THO complex subunit 6): ExTRI2; PMID 31478280
- THRA (thyroid hormone receptor alpha): ExTRI2; PMID 16439465
- UBE2D3 (ubiquitin conjugating enzyme E2 D3): ExTRI2; PMID 31478280
